MNXR182413: 15-cis-phytoene desaturase

Reaction: 15-cis-phytoene + 2 plastoquinone-9 = 9,9',15-tri-cis-zeta-carotene + 2 plastoquinol A
Not balanced or not checked.
EC numbers: 1.3.5.5 (15-cis-phytoene desaturase)

The same reaction in each source database:
- ModelSEED rxn37616 (15-cis-phytoene desaturase; RXN-11355.c.plantexp.CPDQT-459_PLASTOQUINONE-9): 4 H+ + 15-cis-Phytoene + 2 Plastoquinone A = 9,15,9'-tricis-zeta-Carotene + 2 plastoquinol A
